glutathione biosynthesis

Organism: Saccharomyces cerevisiae S288C
Source: YeastPathways SGD 22.5

Reactions in order:
1. L-cysteine + L-glutamate + ATP => H+ + γ-L-glutamyl-L-cysteine + phosphate + ADP (EC 6.3.2.2; GLUTCYSLIG-RXN)
   enzyme: gamma-glutamylcysteine synthetase, encoded by GSH1 (YJL101C)
2. glycine + γ-L-glutamyl-L-cysteine + ATP => H+ + glutathione + phosphate + ADP (EC 6.3.2.3; GLUTATHIONE-SYN-RXN)
   enzyme: glutathione synthetase, encoded by GSH2 (YOL049W)

Genes (2): GSH1, GSH2

Identifier: GLUTATHIONESYN-PWY
Pathway class: Reductant Biosynthesis
Part of: superpathway of glutathione metabolism (truncated γ-glutamyl cycle)
Linked pathways: glycine -> glycine biosynthesis I; L-glutamate -> L-glutamate biosynthesis IV -> glutamate biosynthesis from ammonia; L-cysteine -> L-cysteine biosynthesis III (from L-homocysteine); glutathione -> glutathione degradation
Evidence: experimental
References: PMID 11169096, 12702279

Summary:
The tripeptide glutathione (GSH: L-γ-glutamyl-L-cysteinylglycine) is a prevalent intracellular thiol that is able to act as a cellular redox buffer due to its low redox potential (as reviewed in [PMID 12702279]). GSH is involved in many biological processes including: protein and DNA synthesis; amino acid transport; enzyme regulation; protection of cells against reactive oxygen compounds and free radicals, xenobiotics and heavy metals (as reviewed in [PMID 12702279]). GSH can also be used as a source of sulfur and cysteine in [PMID 1674526, 10514563].

GSH is synthesized from its constituent amino acids by two ATP-dependent steps (as reviewed in [PMID 12702279]). In the first step γ-glutamylcysteine synthetase (Gsh1p) catalyzes the formation of the dipeptide γ-glutamylcysteine from glutamate and cysteine. In the second step, GSH synthetase (Gsh2p) catalyzes the ligation of glycine with γ-glutamylcysteine to form GSH. GSH is an essential reductant in yeast during normal metabolic processes [PMID 8662189], but the dipeptide γ-glutamylcysteine is able to substitute for GSH as an antioxidant [PMID 9307967].

GSH biosynthesis is co-regulated by Met4p, a transcription factor that induces expression of genes involved in sulfur assimilation, by Yap1p, a stress-responsive transcription factor, and by GSH feedback inhibition, which inhibits both GSH1 expression and Gsh1p enzyme activity [PMID 12406228, 14514673]. Expression of GSH1 and GSH2 is induced by oxidative stress in a Yap1p-dependent manner with subsequent increases in intracellular GSH content [PMID 7915005, 10809786]. GSH1 is also transcriptionally up-regulated by the heavy metal cadmium in the presence of Met4p and the DNA-binding proteins Met31p and Met32p [PMID 9044254, 10921921].
